Type: synthetic organic

Targets:
GABAA receptor α1 subunit [GABRA1] (allosteric modulator, inverse agonist, non-selective; human; PMID 30275042)
GABAA receptor α2 subunit [GABRA2] (allosteric modulator, inverse agonist, non-selective; human; PMID 30275042)
GABAA receptor α3 subunit [GABRA3] (allosteric modulator, inverse agonist, non-selective; human; PMID 30275042)
GABAA receptor α5 subunit [GABRA5] (allosteric modulator, inverse agonist, selective; human; partially selective; PMID 30275042)

Ligand: α5IA